LINC02141 (Homo sapiens): relations recorded in Comparative Toxicogenomics Database

LINC02141 is affected by benzo[a]pyrene [PMID 32234424]; sodium arsenite [PMID 32844245].